Proposed opposing modulation of the AMPK pathway for energy homeostasis by utilizing the AMPK pathway
Sex Specific Molecular Genetic Response to UVB Exposure in Xiphophorus maculatus Skin. William Boswell, et al. Comp Biochem Physiol C Toxicol Pharmacol. ;178:76-85. PMC4662892, F7

Proposed opposing modulation of the AMPK pathway for energy homeostasis by utilizing the AMPK pathway. All genes listed in the pathway were identified as being oppositely modulated in X. maculatus females and male skin following 16 kJ/m2 UVB irradiation. The modulated genes were not only located linearly within the ucp3 to AMPK pathway, but in addition other genes were found to be oppositely modulated within pathways known to be linked to AMPK lending support to the data. Within these oppositely modulated genes the pfk-2 gene helps regulate the uptake and replenishment of glucose. Through glut4, ROS trigger mst1 and feed into the FoxO pathway ultimately leading to muscle atrophy.

Text mining of the figure suggests these Homo sapiens genes: PRKAG3, UCP3, FOXO3, PPARGC1A, PRKAG2, MST1, FOXO4, FOXO1, PRKAB2, PRKAB1, PRKAG1, PRKAA2, CHPT1, FOXO6, SLC2A4, FBXO32, PRKAA1
